Reaction: Reduced glutathione + 3-Methoxyphenylglyoxal <-> 3-Methoxy-S-mandelylglutathione (SABIO-RK)

Rattus norvegicus: lactoylglutathione lyase (EC 4.4.1.5), Glo1 (Q6P7Q4). Source: Purification and kinetic study of glyoxalase-I from rat liver, erythrocytes, brain and kidney (PMID 953039).
  - 3-Methoxyphenylglyoxal + Reduced glutathione => 3-Methoxy-S-mandelylglutathione; tissue liver; rate law Michaelis-Menten; pH 7, 25 °C; concentration(Reduced glutathione) 0.003 M, concentration(3-Methoxyphenylglyoxal) 0 to 0.003 M, Vmax 0.02458 mol s^-1 g^-1, Km(3-Methoxyphenylglyoxal) 3e-05 M
  - Reduced glutathione + 3-Methoxyphenylglyoxal => 3-Methoxy-S-mandelylglutathione; tissue erythrocyte; rate law Michaelis-Menten; pH 7, 25 °C; concentration(3-Methoxyphenylglyoxal) 0 to 0.003 M, Km(3-Methoxyphenylglyoxal) 3e-05 M, Vmax 0.06038 mol s^-1 g^-1, concentration(Reduced glutathione) 0.003 M